Nicotinamide Mononucleotide
Danio rerio, Comparative Toxicogenomics Database, MeSH D009537

Effects on cell and tissue processes:
- Nicotinamide Mononucleotide inhibits the reaction [perfluorooctanoic acid results in decreased embryo development ending in birth or egg hatching], in Embryo, Nonmammalian, Ovum (PMID 38830045)
- Nicotinamide Mononucleotide inhibits the reaction [perfluorooctanoic acid affects mitochondrion organization], in Embryo, Nonmammalian, Oocytes, Mitochondria (PMID 38830045)
- Nicotinamide Mononucleotide inhibits the reaction [perfluorooctanoic acid affects regulation of mitochondrial membrane potential], in Embryo, Nonmammalian, Oocytes, Mitochondria, Mitochondrial Membranes (PMID 38830045)
